Nickel
KEGG compound C00291

[Properties]
* Formula: Ni
* Exact mass: 57.9353
* Mol weight: 58.69

[Pathways]
* ABC transporters (map02010)
* Two-component system (map02020)
* Chemical carcinogenesis - reactive oxygen species (map05208)

[Networks]
* ERK signaling (cancer) (nt06210)
* Other MAPK signaling (cancer) (nt06211)
* PI3K signaling (cancer) (nt06214)
* TNF signaling (cancer) (nt06223)
* HIF-1 signaling (cancer) (nt06225)
* KEAP1-NRF2 signaling (cancer) (nt06226)

[Comment]
* Nickel and nickel compounds
* Usually existing as +2 cations
* Ni2+

[Cross-references]
* CAS: 7440-02-0
* PubChem: 3585
* ChEBI: 28112
* J-GLOBAL: J3.729J
